bradykinin, Lys-Leu(8)-desArg(9)-
organism not stated, Comparative Toxicogenomics Database, MeSH C082229

Interactions in context:
- bradykinin, Lys-Leu(8)-desArg(9)- binds to and results in decreased activity of BDKRB1 protein (PMID 11880373, 22554775)
